Post NMDA receptor activation events

Organism: Homo sapiens
Source: Reactome R-HSA-438064

Ca2+ influx through the NMDA receptor initiates subsequent molecular pathways that have a defined role in establishing long-lasting synaptic changes. The molecular signaling initiated by a rise in Ca2+ within the spine leads to phosphorylation of Cyclic AMP Response Element binding protein (CREB1) at serine S133, leading to transcription of genes involved in long lasting changes at the synapse. The phosphorylation of CREB1 triggered by increased Ca2+ can be brought about by distinct molecular pathways that may involve MAP kinase, activation of adenylate cyclase and activation of CaMKIV (reviewed by Cohen and Greenberg 2008 and Hunt and Castillo 2012).
PMID: 22325859, 18616423

Part of: Activation of NMDA receptors and postsynaptic events
Sub-pathways:
- CREB1 phosphorylation through NMDA receptor-mediated activation of RAS signaling
- CREB1 phosphorylation through the activation of CaMKII/CaMKK/CaMKIV cascasde
- Activation of AMPK downstream of NMDARs
- CREB1 phosphorylation through the activation of Adenylate Cyclase
- Activation of RAC1 downstream of NMDARs
- Long-term potentiation

Participating genes (sub-pathways included) (62): ACTN2, ADCY1, ADCY8, ARHGEF7, CALM1, CAMK1, CAMK2A, CAMK2B, CAMK2D, CAMK2G, CAMK4, CAMKK1, CAMKK2, CREB1, DLG1, DLG2, DLG3, DLG4, ERBB4, GIT1, GRIA1, GRIA2, GRIN1, GRIN2A, GRIN2B, GRIN2C, GRIN2D, HRAS, KPNA2, KRAS, LRRC7, MAPK1, MAPK3, MAPT, NEFL, NRAS, NRG1, NRGN, PDPK1, PRKAA1, PRKAA2, PRKAB1, PRKAB2, PRKACA, PRKACB, PRKACG, PRKAG1, PRKAG2, PRKAG3, PRKAR1A, PRKAR1B, PRKAR2A, PRKAR2B, PRKX, RAC1, RASGRF1, RASGRF2, RPS6KA1, RPS6KA2, RPS6KA3, RPS6KA6, SRC